Possible Homo sapiens genes, matched automatically to the figure's text: PC, CRK, GRB2, CBL, IRS1, NF1, GRP, RHO, MDM2, BAD, BCL2, ATM, BID, JUN, MYC, BAX, MAX, CYCS, LEF1, RBL1, APC, SUFU, FADD, DAXX, NCSTN, SMO, CD2

Caption: Ingenuity pathway analysis (IPA) revealed a key role for the Molecular Mechanisms of Cancer set of pathways. We analyzed the subset of genes whose knockdown in TNBC cells treated with MEK inhibitor AS703026 led to no projections in the 3D MCTS system and were growth inhibition in the 2D monolayer system (5.1%). Molecular Mechanisms of Cancer was a top-ranking pathway. Output data indicated that PI3K pathway-related genes are the most important target molecules for combination with MEK inhibitor AS703026. Pink color indicated-gene: target gene from 2D/3D siRNA screening analysis. Blue color indicated-gene: negatively regulated downstream molecule by inhibition of pink color indicated-target molecule. Yellow color indicated-gene: possible mechanism on apoptosis by inhibition of target genes from 2D/3D siRNA screening. XL-147: a selective and reversible class I PI3K inhibitor for PI3Kα/δ/γ.
Paper: Comprehensive Two- and Three-Dimensional RNAi Screening Identifies PI3K Inhibition as a Complement to MEK Inhibitor AS703026 for Combination Treatment of Triple-Negative Breast Cancer. Jangsoon Lee, et al. J Cancer. 2015;6(12):1306-1319. PMC4643087, F3
Pathway figure: Ingenuity pathway analysis (IPA) revealed a key role for the Molecular Mechanisms of Cancer set of pathways
